Organism: Escherichia coli O157:H7

Sub-pathway: CMP-3-deoxy-D-manno-octulosonate from 3-deoxy-D-manno-octulosonate and CTP
Step 1 of 1: 3-deoxy-manno-octulosonate cytidylyltransferase, gene kdsB (Z1264), UniProt Q8XDG6, EC 2.7.7.38
  3-deoxy-alpha-D-manno-oct-2-ulosonate + CTP = CMP-3-deoxy-beta-D-manno-octulosonate + diphosphate [RHEA:23448]
  Cofactors: Mg(2+)
  Location: Cytoplasm
  Function: Activates KDO (a required 8-carbon sugar) for incorporation into bacterial lipopolysaccharide in Gram-negative bacteria.
  Evidence for the pathway: by sequence model

Pathway: CMP-3-deoxy-D-manno-octulosonate biosynthesis (nucleotide-sugar biosynthesis) in Escherichia coli O157:H7.
